ITGB1BP1-KRIT1-RAP1A complex
Homo sapiens, CORUM

Functions: phosphatidylinositol-4,5-bisphosphate binding; plasma membrane
Cell line: Baby Hamster Kidney (BHK) cells
Purification: pull down
Reference: PMID 17916086

Subunits (3):
- ITGB1BP1 (integrin subunit beta 1 binding protein 1): Integrin beta-1-binding protein 1
- KRIT1 (KRIT1 ankyrin repeat containing): Krev interaction trapped protein 1
- RAP1A (RAP1A, member of RAS oncogene family): Ras-related protein Rap-1A
